Signed pathway graph from BioCarta. Organism: Homo sapiens.

CSNK2A1 activates or gives rise to (+) LIS1
DCX promotes (+) negative regulation of microtubule depolymerization (process)
REELIN/ApoER2 is a complex of LRP8, RELN
REELIN/ApoER2 activates or gives rise to (+) ABL1
ABL1 activates or gives rise to (+) CDK5
P35/CDK5(+) is a complex of CDK5R1, CDK5
P35/CDK5(+) activates or gives rise to (+) NDEL1
LIS1 is released or formed from LIS1/LIS1/CLIP170
CDLC/LIS1/NUDEL is a complex of NDEL1, LIS1, CDLC
CDLC/LIS1/NUDEL promotes (+) negative regulation of microtubule depolymerization (process)
RSN is released or formed from LIS1/LIS1/CLIP170
LIS1/LIS1/CLIP170 is a complex of LIS1/LIS1/CLIP170/dynein/dynactin, RSN, LIS1
dynactin is released or formed from LIS1/LIS1/CLIP170/dynein/dynactin
LIS1/LIS1/CLIP170/dynein/dynactin is a complex of dynactin, dynein, LIS1/LIS1/CLIP170
LIS1/LIS1/CLIP170/dynein/dynactin promotes (+) retrograde axon cargo transport (process)
dynein is released or formed from LIS1/LIS1/CLIP170/dynein/dynactin

Genes (10): ABL1, CDK5, CDK5R1, CLIP1, CSNK2A1, DCX, LRP8, NDEL1, PAFAH1B1, RELN

Pathway: lissencephaly gene (lis1) in neuronal migration and development